CDP-1-(9Z)-octadecenoyl,2-hexadecanoyl-sn-glycerol (cpd30199) in ModelSEED biochemistry

Formed in:
- CTP + 3 H+ + 1-(11Z)-octadecenoyl,2-hexadecanoyl-sn-glycerol 3-phosphate <=> PPi + CDP-1-(9Z)-octadecenoyl,2-hexadecanoyl-sn-glycerol (rxn35157)
Consumed in:
- L-Inositol + CDP-1-(9Z)-octadecenoyl,2-hexadecanoyl-sn-glycerol <=> CMP + 2 H+ + 1-Phosphatidyl-D-myo-inositol (1-(11Z)-octadecenoyl,2-hexadecanoyl, 18:1(11Z)/16:0) (rxn35155)
- Glycerol-3-phosphate + CDP-1-(9Z)-octadecenoyl,2-hexadecanoyl-sn-glycerol <=> CMP + Phosphatidylglycerophosphate (1-(11Z)-octadecenoyl,2-hexadecanoyl, 18:1(11Z)/16:0) (rxn35177)